Regulated operon: cotG
Organism: Bacillus subtilis 168
Source: DBTBS 4.1

Genes
Genes Synonyms Direction Genome position Function COG ID
cotG
+ 3717238..3717825

 

Operon evidence: Genome analysis
Reference: Sacco M, et al. (1995)

Promoters

Binding factor Regulation Location Absolute position Binding seq.(cis-element) Experimental evidence
GerE Positive -85:-54 3717107..3717138 TCCTTACAAATTTTAGGCTTTTATTTTTATAA Sacco M, et al. (1995): DB
SigK Promoter -42:+3 3717149..3717193 GAACACTTATACACTTTTTAAAACCGCGCGTACTATGAGGGTAGT Sacco M, et al. (1995): PE RG
YlbO Positive ND ND ND Kuwana R, et al. (2005): SDS NB DB

Terminator

Terminator sequence Absolute position Position from stop codon Free energy [kcal/mol] Downstream of
TTCAATAGGCTGCCGGCGGAGGTACGGAAGCCTATTTTTTTATTTGCCC
     >>>>>>>>>>         <<<<<<<<<<
3717847..3717875
22..50
-14.8
cotG
